Lipid IV(A) biosynthesis in Shewanella sp. (strain MR-4)

Class: Glycolipid biosynthesis

Sub-pathway: lipid IV(A) from (3R)-3-hydroxytetradecanoyl-[acyl-carrier-protein] and UDP-N-acetyl-alpha-D-glucosamine
Step 2 of 6: UDP-3-O-acyl-N-acetylglucosamine deacetylase, gene lpxC (Shewmr4_3565), UniProt Q0HE88, EC 3.5.1.108
  a UDP-3-O-[(3R)-3-hydroxyacyl]-N-acetyl-alpha-D-glucosamine + H2O = a UDP-3-O-[(3R)-3-hydroxyacyl]-alpha-D-glucosamine + acetate [RHEA:67816]
  Cofactors: Zn(2+)
  Evidence for the pathway: by sequence model
Step 4 of 6: UDP-2,3-diacylglucosamine hydrolase, gene lpxH (Shewmr4_2500), UniProt Q0HH96, EC 3.6.1.54
  UDP-2-N,3-O-bis[(3R)-3-hydroxytetradecanoyl]-alpha-D-glucosamine + H2O = 2-N,3-O-bis[(3R)-3-hydroxytetradecanoyl]-alpha-D-glucosaminyl 1-phosphate + UMP + 2 H(+) [RHEA:25213]
  Cofactors: Mn(2+)
  Location: Cell inner membrane; Peripheral membrane protein; Cytoplasmic side
  Evidence for the pathway: by sequence model
Step 6 of 6: Tetraacyldisaccharide 4'-kinase, gene lpxK (Shewmr4_2421), UniProt Q0HHH5, EC 2.7.1.130
  a lipid A disaccharide + ATP = a lipid IVA + ADP + H(+) [RHEA:67840]
  Evidence for the pathway: by sequence model
